Ankrd11 mouse PMID:25413698
GO-CAM causal activity model. Organism: Mus musculus.

Activities:
1. activity of Ankrd11 [direct assay: PMID 25413698]
   occurs in: chromatin [PMID 25413698]
2. protein homodimerization activity, enabled by Ankrd11 [direct assay: PMID 25413698]

Gene products: Ankrd11